ULK2
Organism: Homo sapiens

Complexes listed under this subunit:
ULK2 x4 [PDB; PDB:6qau, PDB:6qat, PDB:6qav, PDB:6yid]
ULK2-ATG13-RB1CC1 complex: ATG13, ULK2, RB1CC1 [CORUM; PMID 26921696]